Organism: Methanosphaerula palustris (strain ATCC BAA-1556 / DSM 19958 / E1-9c)

Sub-pathway: L-tryptophan from chorismate
Step 2 of 5: Anthranilate phosphoribosyltransferase, gene trpD (Mpal_0217), UniProt B8GJ30, EC 2.4.2.18
  N-(5-phospho-beta-D-ribosyl)anthranilate + diphosphate = 5-phospho-alpha-D-ribose 1-diphosphate + anthranilate [RHEA:11768]
  Cofactors: Mg(2+)
  Function: Catalyzes the transfer of the phosphoribosyl group of 5-phosphorylribose-1-pyrophosphate (PRPP) to anthranilate to yield N-(5'-phosphoribosyl)-anthranilate (PRA).
  Evidence for the pathway: by sequence model

Pathway: L-tryptophan biosynthesis (amino-acid biosynthesis) in Methanosphaerula palustris (strain ATCC BAA-1556 / DSM 19958 / E1-9c).
